Organism: Burkholderia mallei (strain SAVP1)

Sub-pathway: CMP-3-deoxy-D-manno-octulosonate from 3-deoxy-D-manno-octulosonate and CTP
Step 1 of 1: 3-deoxy-manno-octulosonate cytidylyltransferase, gene kdsB (BMASAVP1_A0571), UniProt A1V116, EC 2.7.7.38
  3-deoxy-alpha-D-manno-oct-2-ulosonate + CTP = CMP-3-deoxy-beta-D-manno-octulosonate + diphosphate [RHEA:23448]
  Location: Cytoplasm
  Evidence for the pathway: by sequence model

Pathway: CMP-3-deoxy-D-manno-octulosonate biosynthesis (nucleotide-sugar biosynthesis) in Burkholderia mallei (strain SAVP1).
